A compound

Properties
- Formula: C11H21NO10S3
- Exact mass: 423.0328
- Mol weight: 423.49

Pathways
- Glucosinolate biosynthesis (map00966)
- Biosynthesis of secondary metabolites (map01110)

Classification
- Phytochemical compounds > Amino acid related compounds > Glucosinolates > Glucosinolates derived from methionine

Name of this compound: Glucoiberin
KEGG compound C08411
Also called: 3-Methylsulfinylpropyl glucosinolate

Cross-references
- CAS: 554-88-1
- PubChem: 10607
- ChEBI: 5406
- J-GLOBAL: J398.664K
